# anoctamin-1
KEGG ortholog K19496
Symbol: ANO1, DOG1, TMEM16A

Diseases
Moyamoya disease (H01396)
Intestinal dysmotility syndrome (H02810)

Functional classification
KEGG Orthology (KO) > Brite Hierarchies > Protein families: signaling and cellular processes > Ion channels
Ion channels > Chloride channels > Chloride channel, calcium-activated (CaCC)

Genes in model organisms
Homo sapiens (human): ANO1
Mus musculus (house mouse): Ano1
Drosophila melanogaster (fruit fly): CG10353, subdued
Rattus norvegicus (rat): Ano1
Danio rerio (zebrafish): ano1b, ano1a

Cross-references
GO: 0005229
TC: 1.A.17.1.1 1.A.17.1.22

References
Scudieri P et al. The anoctamin family: TMEM16A and TMEM16B as calcium-activated chloride channels. Exp Physiol 97:177-83 (2012) doi:10.1113/expphysiol.2011.058198
Yang YD et al. TMEM16A confers receptor-activated calcium-dependent chloride conductance. Nature 455:1210-5 (2008) doi:10.1038/nature07313
